Curated chemical-gene interactions, Comparative Toxicogenomics Database (part 6 of 9)
Organism: Mus musculus

- [Diethylhexyl Phthalate co-treated with Dibutyl Phthalate co-treated with the compound co-treated with 4-nonylphenol co-treated with 4-tert-octylphenol] results in decreased expression of MIR106B (PMID 30698749)
- [Diethylhexyl Phthalate co-treated with Dibutyl Phthalate co-treated with the compound co-treated with 4-nonylphenol co-treated with 4-tert-octylphenol] results in decreased expression of MIR1291 mRNA (PMID 28611354)
- [Diethylhexyl Phthalate co-treated with Dibutyl Phthalate co-treated with the compound co-treated with 4-nonylphenol co-treated with 4-tert-octylphenol] results in decreased expression of MIR148B (PMID 30698749)
- [Diethylhexyl Phthalate co-treated with Dibutyl Phthalate co-treated with the compound co-treated with 4-nonylphenol co-treated with 4-tert-octylphenol] results in decreased expression of MIR15B (PMID 30698749)
- [Diethylhexyl Phthalate co-treated with Dibutyl Phthalate co-treated with the compound co-treated with 4-nonylphenol co-treated with 4-tert-octylphenol] results in decreased expression of MIR15B mRNA (PMID 28611354)
- [Diethylhexyl Phthalate co-treated with Dibutyl Phthalate co-treated with the compound co-treated with 4-nonylphenol co-treated with 4-tert-octylphenol] results in decreased expression of MIR15B mRNA alternative form (PMID 28611354)
- [Diethylhexyl Phthalate co-treated with Dibutyl Phthalate co-treated with the compound co-treated with 4-nonylphenol co-treated with 4-tert-octylphenol] results in decreased expression of MIR18 mRNA (PMID 28611354)
- [Diethylhexyl Phthalate co-treated with Dibutyl Phthalate co-treated with the compound co-treated with 4-nonylphenol co-treated with 4-tert-octylphenol] results in decreased expression of MIR18 mRNA alternative form (PMID 28611354)
- [Diethylhexyl Phthalate co-treated with Dibutyl Phthalate co-treated with the compound co-treated with 4-nonylphenol co-treated with 4-tert-octylphenol] results in decreased expression of MIR18A (PMID 30698749)
- [Diethylhexyl Phthalate co-treated with Dibutyl Phthalate co-treated with the compound co-treated with 4-nonylphenol co-treated with 4-tert-octylphenol] results in decreased expression of MIR1981 mRNA (PMID 28611354)
- [Diethylhexyl Phthalate co-treated with Dibutyl Phthalate co-treated with the compound co-treated with 4-nonylphenol co-treated with 4-tert-octylphenol] results in decreased expression of MIR1981 mRNA alternative form (PMID 28611354)
- [Diethylhexyl Phthalate co-treated with Dibutyl Phthalate co-treated with the compound co-treated with nonylphenol co-treated with octylphenol] results in increased expression of and results in increased cleavage of MIR200B (PMID 33086190)
- [Diethylhexyl Phthalate co-treated with Dibutyl Phthalate co-treated with the compound co-treated with nonylphenol co-treated with octylphenol] results in decreased expression of MIR203 (PMID 33086190)
- [Diethylhexyl Phthalate co-treated with Dibutyl Phthalate co-treated with the compound co-treated with 4-nonylphenol co-treated with 4-tert-octylphenol] results in decreased expression of MIR20B (PMID 30698749)
- [Diethylhexyl Phthalate co-treated with Dibutyl Phthalate co-treated with the compound co-treated with 4-nonylphenol co-treated with 4-tert-octylphenol] results in decreased expression of MIR20B mRNA (PMID 28611354)
- [Diethylhexyl Phthalate co-treated with Dibutyl Phthalate co-treated with the compound co-treated with 4-nonylphenol co-treated with 4-tert-octylphenol] results in decreased expression of MIR20B mRNA alternative form (PMID 28611354)
- [Diethylhexyl Phthalate co-treated with Dibutyl Phthalate co-treated with the compound co-treated with nonylphenol co-treated with octylphenol] results in decreased expression of MIR221 (PMID 33086190)
- [Diethylhexyl Phthalate co-treated with Dibutyl Phthalate co-treated with the compound co-treated with 4-nonylphenol co-treated with 4-tert-octylphenol] results in decreased expression of MIR23A (PMID 30698749)
- [Diethylhexyl Phthalate co-treated with Dibutyl Phthalate co-treated with the compound co-treated with 4-nonylphenol co-treated with 4-tert-octylphenol] results in decreased expression of MIR3085 (PMID 30698749)
- [Diethylhexyl Phthalate co-treated with Dibutyl Phthalate co-treated with the compound co-treated with 4-nonylphenol co-treated with 4-tert-octylphenol] results in decreased expression of MIR3085 mRNA (PMID 28611354)
- [Diethylhexyl Phthalate co-treated with Dibutyl Phthalate co-treated with the compound co-treated with 4-nonylphenol co-treated with 4-tert-octylphenol] results in decreased expression of MIR3085 mRNA alternative form (PMID 28611354)
- [Diethylhexyl Phthalate co-treated with Dibutyl Phthalate co-treated with the compound co-treated with 4-nonylphenol co-treated with 4-tert-octylphenol] results in decreased expression of MIR320 (PMID 30698749)
- [Diethylhexyl Phthalate co-treated with Dibutyl Phthalate co-treated with the compound co-treated with 4-nonylphenol co-treated with 4-tert-octylphenol] results in decreased expression of MIR339 (PMID 30698749)
- MIR34A mRNA affects the reaction [the compound results in decreased expression of NAMPT protein] (PMID 34520170)
- [Diethylhexyl Phthalate co-treated with Dibutyl Phthalate co-treated with the compound co-treated with 4-nonylphenol co-treated with 4-tert-octylphenol] results in increased expression of MIR34B mRNA (PMID 28611354)
- [Diethylhexyl Phthalate co-treated with Dibutyl Phthalate co-treated with the compound co-treated with nonylphenol co-treated with octylphenol] results in increased expression of and results in increased cleavage of MIR378A (PMID 33086190)
- [Diethylhexyl Phthalate co-treated with Dibutyl Phthalate co-treated with the compound co-treated with 4-nonylphenol co-treated with 4-tert-octylphenol] results in decreased expression of MIR378B mRNA (PMID 28611354)
- [Diethylhexyl Phthalate co-treated with Dibutyl Phthalate co-treated with the compound co-treated with 4-nonylphenol co-treated with 4-tert-octylphenol] results in decreased expression of MIR382 mRNA (PMID 28611354)
- [Diethylhexyl Phthalate co-treated with Dibutyl Phthalate co-treated with the compound co-treated with 4-nonylphenol co-treated with 4-tert-octylphenol] results in decreased expression of MIR500 (PMID 30698749)
- [Diethylhexyl Phthalate co-treated with Dibutyl Phthalate co-treated with the compound co-treated with 4-nonylphenol co-treated with 4-tert-octylphenol] results in decreased expression of MIR501 (PMID 30698749)
- [Diethylhexyl Phthalate co-treated with Dibutyl Phthalate co-treated with the compound co-treated with nonylphenol co-treated with octylphenol] results in increased expression of and results in increased cleavage of MIR503 (PMID 33086190)
- MIR655 mRNA inhibits the reaction [the compound results in increased expression of ZEB1 mRNA] (PMID 31212022)
- [Diethylhexyl Phthalate co-treated with Dibutyl Phthalate co-treated with the compound co-treated with 4-nonylphenol co-treated with 4-tert-octylphenol] results in decreased expression of MIR7217 (PMID 30698749)
- [Diethylhexyl Phthalate co-treated with Dibutyl Phthalate co-treated with the compound co-treated with 4-nonylphenol co-treated with 4-tert-octylphenol] results in increased expression of MIR7686 mRNA (PMID 28611354)
- [Diethylhexyl Phthalate co-treated with Dibutyl Phthalate co-treated with the compound co-treated with 4-nonylphenol co-treated with 4-tert-octylphenol] results in decreased expression of MIR871 (PMID 30698749)
- [Diethylhexyl Phthalate co-treated with Dibutyl Phthalate co-treated with the compound co-treated with 4-nonylphenol co-treated with 4-tert-octylphenol] results in decreased expression of MIR878 (PMID 30698749)
- [Diethylhexyl Phthalate co-treated with Dibutyl Phthalate co-treated with the compound co-treated with 4-nonylphenol co-treated with 4-tert-octylphenol] results in decreased expression of MIR883A (PMID 30698749)
- [Diethylhexyl Phthalate co-treated with Dibutyl Phthalate co-treated with the compound co-treated with 4-nonylphenol co-treated with 4-tert-octylphenol] results in decreased expression of MIR883B (PMID 30698749)
- [Diethylhexyl Phthalate co-treated with Dibutyl Phthalate co-treated with the compound co-treated with nonylphenol co-treated with octylphenol] results in increased expression of and results in increased cleavage of MIR96 (PMID 33086190)
- [diethyl phthalate co-treated with Diethylhexyl Phthalate co-treated with diisononyl phthalate co-treated with Dibutyl Phthalate co-treated with diisobutyl phthalate co-treated with the compound] results in increased expression of MKI67 protein (PMID 40323316)
- [diethyl phthalate co-treated with Diethylhexyl Phthalate co-treated with diisononyl phthalate co-treated with Dibutyl Phthalate co-treated with diisobutyl phthalate co-treated with the compound] affects the expression of MLXIPL mRNA (PMID 39150890)
- [diethyl phthalate co-treated with Diethylhexyl Phthalate co-treated with diisononyl phthalate co-treated with Dibutyl Phthalate co-treated with diisobutyl phthalate co-treated with the compound] affects the expression of MME mRNA (PMID 39150890)
- ZEB1 protein affects the reaction [the compound results in increased expression of MMP2 protein] (PMID 31212022)
- [Diethylhexyl Phthalate co-treated with Dibutyl Phthalate co-treated with the compound co-treated with 4-nonylphenol co-treated with 4-tert-octylphenol] results in increased expression of MPI mRNA (PMID 30698749)
- [diethyl phthalate co-treated with Diethylhexyl Phthalate co-treated with diisononyl phthalate co-treated with Dibutyl Phthalate co-treated with diisobutyl phthalate co-treated with the compound] affects the expression of MPP2 mRNA (PMID 39150890)
- [diethyl phthalate co-treated with Diethylhexyl Phthalate co-treated with diisononyl phthalate co-treated with Dibutyl Phthalate co-treated with diisobutyl phthalate co-treated with the compound] affects the expression of MPZL2 mRNA (PMID 39150890)
- [diethyl phthalate co-treated with Diethylhexyl Phthalate co-treated with diisononyl phthalate co-treated with Dibutyl Phthalate co-treated with diisobutyl phthalate co-treated with the compound] affects the expression of MRGBP mRNA (PMID 39150890)
- [diethyl phthalate co-treated with Diethylhexyl Phthalate co-treated with diisononyl phthalate co-treated with Dibutyl Phthalate co-treated with diisobutyl phthalate co-treated with the compound] affects the expression of MRPL1 mRNA (PMID 39150890)
- [diethyl phthalate co-treated with Diethylhexyl Phthalate co-treated with diisononyl phthalate co-treated with Dibutyl Phthalate co-treated with diisobutyl phthalate co-treated with the compound] affects the expression of MTSS2 mRNA (PMID 39150890)
- [diethyl phthalate co-treated with Diethylhexyl Phthalate co-treated with diisononyl phthalate co-treated with Dibutyl Phthalate co-treated with diisobutyl phthalate co-treated with the compound] affects the expression of MTUS1 mRNA (PMID 39150890)
- [diethyl phthalate co-treated with Diethylhexyl Phthalate co-treated with diisononyl phthalate co-treated with Dibutyl Phthalate co-treated with diisobutyl phthalate co-treated with the compound] results in increased expression of MUC1 mRNA (PMID 40323316)
- [bisphenol A co-treated with Diethylhexyl Phthalate co-treated with Dibutyl Phthalate co-treated with the compound co-treated with diethyl phthalate co-treated with di-n-octyl phthalate co-treated with diisodecyl phthalate co-treated with diisononyl phthalate] results in increased expression of MVD mRNA (PMID 35739755)
- [diethyl phthalate co-treated with Diethylhexyl Phthalate co-treated with diisononyl phthalate co-treated with Dibutyl Phthalate co-treated with diisobutyl phthalate co-treated with the compound] affects the expression of MYO10 mRNA (PMID 39150890)
- [diethyl phthalate co-treated with Diethylhexyl Phthalate co-treated with diisononyl phthalate co-treated with Dibutyl Phthalate co-treated with diisobutyl phthalate co-treated with the compound] affects the expression of NAB2 mRNA (PMID 39150890)
- [diethyl phthalate co-treated with Diethylhexyl Phthalate co-treated with diisononyl phthalate co-treated with Dibutyl Phthalate co-treated with diisobutyl phthalate co-treated with the compound] affects the expression of NACAD mRNA (PMID 39150890)
- [diethyl phthalate co-treated with Diethylhexyl Phthalate co-treated with diisononyl phthalate co-treated with Dibutyl Phthalate co-treated with diisobutyl phthalate co-treated with the compound] affects the expression of NAIP1 mRNA (PMID 39150890)
- [diethyl phthalate co-treated with Diethylhexyl Phthalate co-treated with diisononyl phthalate co-treated with Dibutyl Phthalate co-treated with diisobutyl phthalate co-treated with the compound] affects the expression of NCALD mRNA (PMID 39150890)
- [diethyl phthalate co-treated with Diethylhexyl Phthalate co-treated with diisononyl phthalate co-treated with Dibutyl Phthalate co-treated with diisobutyl phthalate co-treated with the compound] affects the expression of NCEH1 mRNA (PMID 39150890)
- [bisphenol A co-treated with Diethylhexyl Phthalate co-treated with Dibutyl Phthalate co-treated with the compound co-treated with diethyl phthalate co-treated with di-n-octyl phthalate co-treated with diisodecyl phthalate co-treated with diisononyl phthalate] results in increased expression of NCF1 mRNA (PMID 35739755)
- [diethyl phthalate co-treated with Diethylhexyl Phthalate co-treated with diisononyl phthalate co-treated with Dibutyl Phthalate co-treated with diisobutyl phthalate co-treated with the compound] affects the expression of NCS1 mRNA (PMID 39150890)
- [diethyl phthalate co-treated with Diethylhexyl Phthalate co-treated with diisononyl phthalate co-treated with Dibutyl Phthalate co-treated with diisobutyl phthalate co-treated with the compound] affects the expression of NDN mRNA (PMID 39150890)
- [diethyl phthalate co-treated with Diethylhexyl Phthalate co-treated with diisononyl phthalate co-treated with Dibutyl Phthalate co-treated with diisobutyl phthalate co-treated with the compound] affects the expression of NDUFS1 mRNA (PMID 39150890)
- [bisphenol A co-treated with Diethylhexyl Phthalate co-treated with diethyl phthalate co-treated with diisononyl phthalate co-treated with di-n-octyl phthalate co-treated with Dibutyl Phthalate co-treated with the compound co-treated with diisodecyl phthalate] results in decreased expression of NFE2L2 mRNA (PMID 37364641)
- [diethyl phthalate co-treated with Dibutyl Phthalate co-treated with diisobutyl phthalate co-treated with Diethylhexyl Phthalate co-treated with the compound co-treated with diisononyl phthalate] results in increased expression of NFE2L2 mRNA (PMID 37021957)
- [diethyl phthalate co-treated with Diethylhexyl Phthalate co-treated with diisononyl phthalate co-treated with Dibutyl Phthalate co-treated with diisobutyl phthalate co-treated with the compound] affects the expression of NFE2L2 mRNA (PMID 39150890)
- [diethyl phthalate co-treated with Diethylhexyl Phthalate co-treated with diisononyl phthalate co-treated with Dibutyl Phthalate co-treated with diisobutyl phthalate co-treated with the compound] affects the expression of NFE2L3 mRNA (PMID 39150890)
- [Diethylhexyl Phthalate co-treated with Dibutyl Phthalate co-treated with the compound co-treated with 4-nonylphenol co-treated with 4-tert-octylphenol] results in increased expression of NME2 mRNA (PMID 30698749)
- [diethyl phthalate co-treated with Diethylhexyl Phthalate co-treated with diisononyl phthalate co-treated with Dibutyl Phthalate co-treated with diisobutyl phthalate co-treated with the compound] affects the expression of NMRK1 mRNA (PMID 39150890)
- [diethyl phthalate co-treated with Diethylhexyl Phthalate co-treated with diisononyl phthalate co-treated with Dibutyl Phthalate co-treated with diisobutyl phthalate co-treated with the compound] affects the expression of NNAT mRNA (PMID 39150890)
- [diethyl phthalate co-treated with Diethylhexyl Phthalate co-treated with diisononyl phthalate co-treated with Dibutyl Phthalate co-treated with diisobutyl phthalate co-treated with the compound] affects the expression of NOL4 mRNA (PMID 39150890)
- [diethyl phthalate co-treated with Diethylhexyl Phthalate co-treated with diisononyl phthalate co-treated with Dibutyl Phthalate co-treated with diisobutyl phthalate co-treated with the compound] affects the expression of NOS2 mRNA (PMID 39150890)
- [diethyl phthalate co-treated with Diethylhexyl Phthalate co-treated with diisononyl phthalate co-treated with Dibutyl Phthalate co-treated with diisobutyl phthalate co-treated with the compound] affects the expression of NOTCH4 mRNA (PMID 39150890)
- [diethyl phthalate co-treated with Diethylhexyl Phthalate co-treated with diisononyl phthalate co-treated with Dibutyl Phthalate co-treated with diisobutyl phthalate co-treated with the compound] affects the expression of NPL mRNA (PMID 39150890)
- [Diethylhexyl Phthalate co-treated with Dibutyl Phthalate co-treated with the compound co-treated with 4-nonylphenol co-treated with 4-tert-octylphenol] results in increased expression of NR1H2 mRNA (PMID 28611354)
- [diethyl phthalate co-treated with Diethylhexyl Phthalate co-treated with diisononyl phthalate co-treated with Dibutyl Phthalate co-treated with diisobutyl phthalate co-treated with the compound] affects the expression of NR1H4 mRNA (PMID 39150890)
- the compound binds to and results in increased activity of NR1I2 protein (PMID 33049310)
- [diethyl phthalate co-treated with Dibutyl Phthalate co-treated with the compound co-treated with diisodecyl phthalate co-treated with bis(2-propylheptyl)phthalate co-treated with bisphenol A co-treated with 3,5,6-trichloro-2-pyridinol co-treated with 3-phenoxybenzoic acid co-treated with Dichlorodiphenyl Dichloroethylene] affects the expression of NR3C1 mRNA (PMID 32518293)
- [diethyl phthalate co-treated with Dibutyl Phthalate co-treated with the compound co-treated with diisodecyl phthalate co-treated with bis(2-propylheptyl)phthalate co-treated with bisphenol A co-treated with 3,5,6-trichloro-2-pyridinol co-treated with 3-phenoxybenzoic acid co-treated with Dichlorodiphenyl Dichloroethylene] results in decreased expression of NR3C2 mRNA (PMID 32518293)
- [diethyl phthalate co-treated with Diethylhexyl Phthalate co-treated with diisononyl phthalate co-treated with Dibutyl Phthalate co-treated with diisobutyl phthalate co-treated with the compound] affects the expression of NR4A1 mRNA (PMID 39150890)
- [diethyl phthalate co-treated with Diethylhexyl Phthalate co-treated with diisononyl phthalate co-treated with Dibutyl Phthalate co-treated with diisobutyl phthalate co-treated with the compound] affects the expression of NR4A2 mRNA (PMID 39150890)
- [diethyl phthalate co-treated with Diethylhexyl Phthalate co-treated with diisononyl phthalate co-treated with Dibutyl Phthalate co-treated with diisobutyl phthalate co-treated with the compound] affects the expression of NR4A3 mRNA (PMID 39150890)
- [diethyl phthalate co-treated with Diethylhexyl Phthalate co-treated with diisononyl phthalate co-treated with Dibutyl Phthalate co-treated with diisobutyl phthalate co-treated with the compound] affects the expression of NRBP2 mRNA (PMID 39150890)
- [diethyl phthalate co-treated with Diethylhexyl Phthalate co-treated with diisononyl phthalate co-treated with Dibutyl Phthalate co-treated with diisobutyl phthalate co-treated with the compound] affects the expression of NSG1 mRNA (PMID 39150890)
- [diethyl phthalate co-treated with Diethylhexyl Phthalate co-treated with diisononyl phthalate co-treated with Dibutyl Phthalate co-treated with diisobutyl phthalate co-treated with the compound] affects the expression of NTN4 mRNA (PMID 39150890)
- [diethyl phthalate co-treated with Diethylhexyl Phthalate co-treated with diisononyl phthalate co-treated with Dibutyl Phthalate co-treated with diisobutyl phthalate co-treated with the compound] affects the expression of NUP210 mRNA (PMID 39150890)
- [diethyl phthalate co-treated with Diethylhexyl Phthalate co-treated with diisononyl phthalate co-treated with Dibutyl Phthalate co-treated with diisobutyl phthalate co-treated with the compound] affects the expression of NXF3 mRNA (PMID 39150890)
- [bisphenol A co-treated with Diethylhexyl Phthalate co-treated with diethyl phthalate co-treated with diisononyl phthalate co-treated with di-n-octyl phthalate co-treated with Dibutyl Phthalate co-treated with the compound co-treated with diisodecyl phthalate] results in decreased expression of OCLN protein (PMID 37364641)
- Deferoxamine inhibits the reaction [the compound results in decreased expression of OCLN protein] (PMID 39921026)
- ferrostatin-1 inhibits the reaction [the compound results in decreased expression of OCLN protein] (PMID 39921026)
- [diethyl phthalate co-treated with Diethylhexyl Phthalate co-treated with diisononyl phthalate co-treated with Dibutyl Phthalate co-treated with diisobutyl phthalate co-treated with the compound] affects the expression of OLFML3 mRNA (PMID 39150890)
- [diethyl phthalate co-treated with Diethylhexyl Phthalate co-treated with diisononyl phthalate co-treated with Dibutyl Phthalate co-treated with diisobutyl phthalate co-treated with the compound] affects the expression of OPRL1 mRNA (PMID 39150890)
- [diethyl phthalate co-treated with Diethylhexyl Phthalate co-treated with diisononyl phthalate co-treated with Dibutyl Phthalate co-treated with diisobutyl phthalate co-treated with the compound] affects the expression of OR5M3B mRNA (PMID 39150890)
- [diethyl phthalate co-treated with Diethylhexyl Phthalate co-treated with diisononyl phthalate co-treated with Dibutyl Phthalate co-treated with diisobutyl phthalate co-treated with the compound] affects the expression of OR6C69B mRNA (PMID 39150890)
- [diethyl phthalate co-treated with Diethylhexyl Phthalate co-treated with diisononyl phthalate co-treated with Dibutyl Phthalate co-treated with diisobutyl phthalate co-treated with the compound] affects the expression of OSGIN2 mRNA (PMID 39150890)
- [diethyl phthalate co-treated with Dibutyl Phthalate co-treated with the compound co-treated with diisodecyl phthalate co-treated with bis(2-propylheptyl)phthalate co-treated with bisphenol A co-treated with 3,5,6-trichloro-2-pyridinol co-treated with 3-phenoxybenzoic acid co-treated with Dichlorodiphenyl Dichloroethylene] results in increased expression of OXT mRNA (PMID 32518293)
- [diethyl phthalate co-treated with Dibutyl Phthalate co-treated with the compound co-treated with diisodecyl phthalate co-treated with bis(2-propylheptyl)phthalate co-treated with bisphenol A co-treated with 3,5,6-trichloro-2-pyridinol co-treated with 3-phenoxybenzoic acid co-treated with Dichlorodiphenyl Dichloroethylene] results in increased expression of OXTR mRNA (PMID 32518293)
- [diethyl phthalate co-treated with Diethylhexyl Phthalate co-treated with diisononyl phthalate co-treated with Dibutyl Phthalate co-treated with diisobutyl phthalate co-treated with the compound] affects the expression of P4HA2 mRNA (PMID 39150890)
- [diethyl phthalate co-treated with Diethylhexyl Phthalate co-treated with diisononyl phthalate co-treated with Dibutyl Phthalate co-treated with diisobutyl phthalate co-treated with the compound] affects the expression of PALMD mRNA (PMID 39150890)
- [diethyl phthalate co-treated with Diethylhexyl Phthalate co-treated with diisononyl phthalate co-treated with Dibutyl Phthalate co-treated with diisobutyl phthalate co-treated with the compound] affects the expression of PAPSS2 mRNA (PMID 39150890)
- [diethyl phthalate co-treated with Diethylhexyl Phthalate co-treated with diisononyl phthalate co-treated with Dibutyl Phthalate co-treated with diisobutyl phthalate co-treated with the compound] results in increased expression of PBX3 mRNA (PMID 40323316)
- [diethyl phthalate co-treated with Diethylhexyl Phthalate co-treated with diisononyl phthalate co-treated with Dibutyl Phthalate co-treated with diisobutyl phthalate co-treated with the compound] affects the expression of PCCA mRNA (PMID 39150890)
- [diethyl phthalate co-treated with Diethylhexyl Phthalate co-treated with diisononyl phthalate co-treated with Dibutyl Phthalate co-treated with diisobutyl phthalate co-treated with the compound] affects the expression of PCDHGA11 mRNA (PMID 39150890)
- [bisphenol A co-treated with Diethylhexyl Phthalate co-treated with Dibutyl Phthalate co-treated with the compound co-treated with diethyl phthalate co-treated with di-n-octyl phthalate co-treated with diisodecyl phthalate co-treated with diisononyl phthalate] results in increased expression of PCK1 mRNA (PMID 35739755)
- [diethyl phthalate co-treated with Diethylhexyl Phthalate co-treated with diisononyl phthalate co-treated with Dibutyl Phthalate co-treated with diisobutyl phthalate co-treated with the compound] affects the expression of PCSK1N mRNA (PMID 39150890)
- [diethyl phthalate co-treated with Diethylhexyl Phthalate co-treated with diisononyl phthalate co-treated with Dibutyl Phthalate co-treated with diisobutyl phthalate co-treated with the compound] affects the expression of PCSK2 mRNA (PMID 39150890)
- [diethyl phthalate co-treated with Diethylhexyl Phthalate co-treated with diisononyl phthalate co-treated with Dibutyl Phthalate co-treated with diisobutyl phthalate co-treated with the compound] affects the expression of PCSK5 mRNA (PMID 39150890)
- [diethyl phthalate co-treated with Diethylhexyl Phthalate co-treated with Dibutyl Phthalate co-treated with diisobutyl phthalate co-treated with diisononyl phthalate co-treated with the compound] results in decreased secretion of PCSK9 protein (PMID 38954831)
- [diethyl phthalate co-treated with Diethylhexyl Phthalate co-treated with diisononyl phthalate co-treated with Dibutyl Phthalate co-treated with diisobutyl phthalate co-treated with the compound] affects the expression of PCYT1A mRNA (PMID 39150890)
- [diethyl phthalate co-treated with Diethylhexyl Phthalate co-treated with diisononyl phthalate co-treated with Dibutyl Phthalate co-treated with diisobutyl phthalate co-treated with the compound] affects the expression of PDE1B mRNA (PMID 39150890)
- [diethyl phthalate co-treated with Diethylhexyl Phthalate co-treated with diisononyl phthalate co-treated with Dibutyl Phthalate co-treated with diisobutyl phthalate co-treated with the compound] affects the expression of PDE3A mRNA (PMID 39150890)
- [diethyl phthalate co-treated with Diethylhexyl Phthalate co-treated with diisononyl phthalate co-treated with Dibutyl Phthalate co-treated with diisobutyl phthalate co-treated with the compound] affects the expression of PDE3B mRNA (PMID 39150890)
- [diethyl phthalate co-treated with Diethylhexyl Phthalate co-treated with diisononyl phthalate co-treated with Dibutyl Phthalate co-treated with diisobutyl phthalate co-treated with the compound] affects the expression of PDE4B mRNA (PMID 39150890)
- [diethyl phthalate co-treated with Diethylhexyl Phthalate co-treated with diisononyl phthalate co-treated with Dibutyl Phthalate co-treated with diisobutyl phthalate co-treated with the compound] affects the expression of PDE4D mRNA (PMID 39150890)
- [diethyl phthalate co-treated with Diethylhexyl Phthalate co-treated with Dibutyl Phthalate co-treated with diisobutyl phthalate co-treated with diisononyl phthalate co-treated with the compound] results in increased secretion of PDGFB protein (PMID 38954831)
- [diethyl phthalate co-treated with Diethylhexyl Phthalate co-treated with diisononyl phthalate co-treated with Dibutyl Phthalate co-treated with diisobutyl phthalate co-treated with the compound] affects the expression of PDGFC mRNA (PMID 39150890)
- [Diethylhexyl Phthalate co-treated with Dibutyl Phthalate co-treated with the compound co-treated with 4-nonylphenol co-treated with 4-tert-octylphenol] results in decreased expression of PDIA3 mRNA (PMID 30698749)
- [bisphenol A co-treated with Diethylhexyl Phthalate co-treated with diethyl phthalate co-treated with diisononyl phthalate co-treated with di-n-octyl phthalate co-treated with Dibutyl Phthalate co-treated with the compound co-treated with diisodecyl phthalate] results in decreased expression of PDK3 mRNA (PMID 37364641)
- [bisphenol A co-treated with Diethylhexyl Phthalate co-treated with diethyl phthalate co-treated with diisononyl phthalate co-treated with di-n-octyl phthalate co-treated with Dibutyl Phthalate co-treated with the compound co-treated with diisodecyl phthalate] results in decreased expression of PDK4 mRNA (PMID 37364641)
- [diethyl phthalate co-treated with Diethylhexyl Phthalate co-treated with diisononyl phthalate co-treated with Dibutyl Phthalate co-treated with diisobutyl phthalate co-treated with the compound] results in increased expression of PDK4 mRNA (PMID 39150890)
- [diethyl phthalate co-treated with Diethylhexyl Phthalate co-treated with diisononyl phthalate co-treated with Dibutyl Phthalate co-treated with diisobutyl phthalate co-treated with the compound] affects the expression of PDZRN3 mRNA (PMID 39150890)
- [diethyl phthalate co-treated with Diethylhexyl Phthalate co-treated with diisononyl phthalate co-treated with Dibutyl Phthalate co-treated with diisobutyl phthalate co-treated with the compound] affects the expression of PEG13 mRNA (PMID 39150890)
- [diethyl phthalate co-treated with Diethylhexyl Phthalate co-treated with diisononyl phthalate co-treated with Dibutyl Phthalate co-treated with diisobutyl phthalate co-treated with the compound] affects the expression of PER1 mRNA (PMID 39150890)

Compound: butylbenzyl phthalate (MeSH C027561)
